# CKB

Organism: Gallus gallus
Source: iPTMnet
Note: the organism is that of the substrates

Substrates (phosphorylation sites) (1):
- CKB (creatine kinase B): S285 (UniProt); T282 (UniProt); T289 (UniProt); PMID 7669815
